Organism: Homo sapiens
Source: MitoCarta3.0 (Rath et al. 2021, PMID:33174596)

Members (4):
- MCEE (methylmalonyl-CoA epimerase): (matrix)
- MMUT (methylmalonyl-CoA mutase): (matrix)
- PCCA (propionyl-CoA carboxylase subunit alpha): (matrix)
- PCCB (propionyl-CoA carboxylase subunit beta): (matrix)

Mitochondrial pathway: Propanoate metabolism
Parent terms: is a Carbohydrate metabolism
